Reaction: acetyl-CoA + a D-alpha-amino acid = an N-acetyl-D-amino acid + CoA
Not balanced or not checked.

The same reaction in each source database:
- KEGG: Acetyl-CoA + D-Amino acid <=> CoA + N-Acetyl-D-amino acid
- MetaCyc: acetyl-CoA + a D-amino acid = an N-acetyl-D-amino acid + coenzyme A + H+
- Rhea: a D-alpha-amino acid + acetyl-CoA = an N-acetyl-D-amino acid + CoA + H(+)
- ModelSEED: Acetyl-CoA + D-Amino acid = CoA + H+ + N-Acetyl-D-amino acid

Names: acetyl-CoA:D-amino-acid N-acetyltransferase; Acetyl-CoA:D-amino-acid N-acetyltransferase; R02191; D-amino-acid N-acetyltransferase
EC numbers: 2.3.1.36 (D-amino-acid N-acetyltransferase)
Source identifiers: KEGG R02191, MetaCyc D-AMINO-ACID-N-ACETYLTRANSFERASE-RXN, Rhea 20704, ModelSEED rxn06124
MetaNetX MNXR107364
